C1b-C1c:*-C6a:C4a+N1a-C1b+N1a; C4a-C1b:*-*:C1b+O4a-C1c+O1a
KEGG reaction class RC03319 (atom-type changes at the reaction centre, the different atoms and the matched atoms)

## Substrate-product pairs
* L-Serine / Aminoacetaldehyde

## Reactions
* L-Serine + NADP+ <=> Aminoacetaldehyde + CO2 + NADPH + H+ (R10984)
* L-Serine + NAD+ <=> Aminoacetaldehyde + CO2 + NADH + H+ (R10986)
